Organism: Bos taurus
Assembly: Heterotrimer

Components:
1. COL5A3 (UniProt F1MJQ6), 1 copy
2. COL5A2 (UniProt F1N2Y2), 1 copy
3. COL5A1 (UniProt G3MZI7), 1 copy

Evidence: biological system reconstruction evidence based on inference from background scientific knowledge used in manual assertion (ECO:0005547)
References: PMID 1916105, PMID 17876790, PMID 29853175

Complex: Collagen type V trimer variant 2
Complex Portal accession: CPX-4
Also called: Type V collagen variant 2

Form the fibrils of tendon, ligaments and bones, also present in skin. In bones the fibrils are mineralized with calcium hydroxyapatite.

Properties: Triple-helices consisting of about 1000 amino acids per chain forming a coiled coil structure. Each polypeptide forms a left-handed helix in which every third residue, glycine, comes into the centre of the superhelix. Propeptides (telopeptides) at both ends of the molecular precursor undergo highly complex fibrillogenesis but a significant globular region remains uncleaved. Type V collagens are located within heterotypic fibrils and might actually constitute the core of fibrils.

Gene Ontology: collagen type V trimer (GO:0005588); collagen fibril organization (GO:0030199); extracellular matrix structural constituent (GO:0005201)